Fev (MGI:MGI:2449712)
GO-CAM causal activity model. Organism: Mus musculus.

Annotated activities:
- Fev acts causally upstream of or within neuron fate specification [PMID 20818386]
- Fev acts causally upstream of or within maternal behavior [PMID 19160496]
- Fev acts causally upstream of or within neuron maturation [PMID 20818386]
- Fev acts causally upstream of or within positive regulation of gene expression [PMID 20818386]
Other statements:
- Fev (located in nucleus) [PMID 11875656]